Pathway figure: Uremic Toxin Lanthionine Induces Endothelial Cell Mineralization In Vitro
Paper: Uremic Toxin Lanthionine Induces Endothelial Cell Mineralization In Vitro. Annapaola Coppola, et al. Biomedicines. 2022 Feb;10(2):444. PMC8962276, F1
Candidate Homo sapiens genes, from OCR of the figure and alias matching: ANKH, ALPL, BMP2, RUNX2

Caption: A schematic representation of the early steps of the calcification process in CKD. Deregulation of calcium (Ca2+, in red) and phosphate (P, in green) are key events initiating and promoting vascular calcification. Various genes and proteins involved in the endothelium mineralization are reported in the left part of the figure, where active and inactive genes are underscored in a green or red color, respectively. The dashed green lines represent a secondary pathway involved in gene activation. With various contributions from uremic toxins, inflammation and oxidative stress, as well as the loss of local inhibitors, the system evolves toward calcification, according to mechanisms which are still unclear and partly related to the scope of the present work. On the right half of the Figure, a schematic structure of a blood vessel and the role of the endothelium modifications are reported. Calcium, Ca2+; Phosphate, P; Inorganic Pyrophosphate Transport Regulator, ANKH; Bone Morphogenetic Protein 2, BMP2; tissue-nonspecific alkaline phosphatase, ALPL; RUNX Family Transcription Factor 2, RUNX2; Dickkopf WNT Signaling Pathway Inhibitor 1, DKK1; Extracellular signal-regulated 1/2, ERK1/2.
